C1x-C1y:*-C6a:C1y+O2x-C1y+O2x
KEGG reaction class RC00508 (atom-type changes at the reaction centre, the different atoms and the matched atoms)

Substrate-product pairs
  UDP-glucuronate / UDP-D-xylose
  UDP-D-galacturonate / UDP-L-arabinose
  UDP-N-acetyl-2-amino-2-deoxy-D-glucuronate / UDP-N-acetyl-alpha-D-xylosamine

Reactions
  UDP-glucuronate <=> UDP-D-xylose + CO2 (R01384)
  UDP-D-galacturonate <=> UDP-L-arabinose + CO2 (R02636)
  UDP-N-acetyl-2-amino-2-deoxy-D-glucuronate <=> UDP-N-acetyl-alpha-D-xylosamine + CO2 (R13350)

Pathways
  Amino sugar and nucleotide sugar metabolism (rn00520)
  Biosynthesis of various nucleotide sugars (rn00541)
  Metabolic pathways (rn01100)
  Biosynthesis of nucleotide sugars (rn01250)

Orthologs
  UDP-glucuronate decarboxylase [EC:4.1.1.35] (K08678)
  UDP-apiose/xylose synthase (K12449)
  UDP-N-acetyl-alpha-D-glucosaminuronate decarboxylase [EC:4.1.1.128] (K27853)
